RNASeq profiling of COVID19‐infected patients identified an EIF2AK2 inhibitor as a potent SARS‐CoV‐2 antiviral
RNASeq profiling of COVID19‐infected patients identified an EIF2AK2 inhibitor as a potent SARS‐CoV‐2 antiviral. Sidharth Jain, et al. Clin Transl Med. 2022 Nov;12(11):e1098. PMC9627224, F1

Differential gene and pathway expression analysis revealed key genes and potential drug targets involved in the host translation machinery with SARS‐CoV‐2 infection. (A) Upregulation of the interferon signalling pathway in SARS‐CoV‐2‐infected samples reveals many key genes and potential drug targets. This pathway figure was designed in BioRender.com based on the EIF2AK2 pathway diagram indicated as significantly represented in our data sets by IPA. Elements of the pathway not significant in the data sets analysed were excluded for clarity. Compounds identified from the DGIdb analysis whose effects on COVID‐19 have been suggested by other studies are shown modulating their respective targets. (B) Downregulation of key genes in the eIF2 signalling pathway reveals how SARS‐CoV‐2 interferes with host cell translation machinery to inhibit host protein synthesis. The eIF2 signalling pathway indicated as significant in our data sets by IPA was recreated in BioRender.com to highlight the elements of the pathway most significantly represented in our data. Genes that were not significantly differentially expressed in our data sets and did not interact with key genes were excluded from the figure for clarity. EIF2AK2 was the only potential drug target identified by DGIdb analysis within this pathway, shown modulated by PKR inhibitors. Figure legend was also designed in BioRender.com .

Possible Homo sapiens genes, matched automatically to the figure's text: TNF, FOS, JUN, TLR4, ELF2, ELF1, TLR9, ELF3, IRF1
